# CYLD
Type: protein
Organism: Homo sapiens
Identifier: Q9NQC7
Protein name: Ubiquitin carboxyl-terminal hydrolase CYLD

Targets:
CYLD up-regulates CCND1 (indirect). PMID 16713561
CYLD up-regulates the activity of MAP3K7 by deubiquitination. PMID 29291351
CYLD down-regulates BCL3 by deubiquitination. PMID 16713561
CYLD down-regulates the activity of TRAF2 by deubiquitination. PMID 12917691
CYLD down-regulates TRAF6 by deubiquitination. PMID 12917689